Organism: Escherichia coli K-12 MG1655
General function: plasma membrane

## Gene Ontology
Function: integral component of membrane; plasma membrane

Protein: Uncharacterized protein YhjG (yhjG, b3524, UniProt P37645)